Relations of Homo sapiens ARLNC1 in Comparative Toxicogenomics Database, through Pathway Commons

ARLNC1 is affected by 4,4'-sulfonyldiphenol [PMID 33476716].